# C1a-C1b:*-O7a:C2b-C2b
KEGG reaction class RC02845 (atom-type changes at the reaction centre, the different atoms and the matched atoms)

Substrate-product pairs:
  Isoeugenol / Coniferyl acetate
  Isochavicol / Coumaryl acetate

Reactions:
  Isoeugenol + Acetate + NADP+ <=> Coniferyl acetate + NADPH + H+ (R09931)
  Coumaryl acetate + NADPH + H+ <=> Isochavicol + Acetate + NADP+ (R10289)

Pathways:
  Phenylpropanoid biosynthesis (rn00940)
  Biosynthesis of secondary metabolites (rn01110)

Orthologs:
  isoeugenol synthase [EC:1.1.1.319] (K17056)
